Curated chemical-gene interactions, Comparative Toxicogenomics Database
Organism: Homo sapiens

Effects on cell and tissue processes:
- the compound results in increased apoptotic process, in MCF-7 Cells (PMID 37957873)
- the compound results in increased apoptotic process, in Breast, Cell Line, Tumor (PMID 37957873)
- the compound results in decreased cell population proliferation, in MCF-7 Cells (PMID 37957873)
- the compound results in decreased cell population proliferation, in Breast, Cell Line, Tumor (PMID 37957873)
- the compound results in decreased cellular metabolic process, in Hep G2 Cells (PMID 37934567)
- the compound results in decreased cellular metabolic process, in Colon, Cell Line, Tumor (PMID 37934567)
- the compound results in decreased cellular metabolic process, in MCF-7 Cells (PMID 37957873)
- the compound results in decreased cellular metabolic process, in Breast, Cell Line, Tumor (PMID 37957873)
- the compound results in increased cellular senescence, in MCF-7 Cells (PMID 37957873)
- the compound affects reactive oxygen species metabolic process, in MCF-7 Cells (PMID 37957873)
- the compound affects reactive oxygen species metabolic process, in Breast, Cell Line, Tumor (PMID 37957873)
- [the compound affects reactive oxygen species metabolic process] which results in increased abundance of Reactive Oxygen Species, in MCF-7 Cells (PMID 37957873)
- [the compound affects reactive oxygen species metabolic process] which results in increased abundance of Reactive Oxygen Species, in Breast, Cell Line, Tumor (PMID 37957873)
- the compound affects regulation of mitochondrial membrane potential, in Breast, Cell Line, Tumor, Mitochondria (PMID 37957873)

Compound: artepillin C (MeSH C102259)
